An enzyme class
Reactions measured:
- 3 Malonyl-CoA + N-Methylanthraniloyl-CoA <-> H2O + 4 Coenzyme A + 3 CO2 + 1,3-Dihydroxy-N-methyl-acridone
- 3 Malonyl-CoA + Phenylacetyl-CoA <-> Unknown + 4 Coenzyme A + 3 CO2
- 3 Malonyl-CoA + Benzoyl-CoA <-> Unknown + 4 Coenzyme A + 3 CO2
- 3 Malonyl-CoA + n-Valeryl-CoA <-> Unknown + 4 Coenzyme A + 3 CO2
- 3 Malonyl-CoA + Hexanoyl-CoA <-> Unknown + 4 Coenzyme A + 3 CO2
- 3 Malonyl-CoA + Heptanoyl-CoA <-> Unknown + 4 Coenzyme A + 3 CO2
- 3 Malonyl-CoA + Octanoyl-CoA <-> Unknown + 4 Coenzyme A + 3 CO2
- 3 Malonyl-CoA + 4-Coumaroyl-CoA <-> Unknown + 4 Coenzyme A + 3 CO2
- 3 Malonyl-CoA + 3-Coumaroyl-CoA <-> Unknown + 4 Coenzyme A + 3 CO2
- 3 Malonyl-CoA + 2-Coumaroyl-CoA <-> Unknown + 4 Coenzyme A + 3 CO2
- 3 Malonyl-CoA + Phenylpropionyl-CoA <-> 4 Coenzyme A + 3 CO2 + 3-Phenylpropionyl chalcone
- 3 Malonyl-CoA + Cinnamoyl-CoA <-> Unknown + 4 Coenzyme A + 3 CO2
- 3 Malonyl-CoA + 4-Methylcinnamoyl-CoA <-> Unknown + 4 Coenzyme A + 3 CO2
- 3 Malonyl-CoA + Feruloyl-CoA <-> 4 Coenzyme A + 3 CO2 + Homoeriodictyol chalcone

EC 2.3.1.159, acridone synthase (SABIO-RK enzyme)
Other names: malonyl-CoA:N-methylanthraniloyl-CoA malonyltransferase (cyclizing)
Class: Transferases > Acyltransferases > Acyltransferases